IMP biosynthesis via de novo pathway in Methanococcus maripaludis (strain C6 / ATCC BAA-1332)

Class: Purine metabolism

Sub-pathway: 5-amino-1-(5-phospho-D-ribosyl)imidazole from N(2)-formyl-N(1)-(5-phospho-D-ribosyl)glycinamide
Step 2 of 2: Phosphoribosylformylglycinamidine cyclo-ligase, gene purM (MmarC6_1419), UniProt A9AA59, EC 6.3.3.1
  2-formamido-N(1)-(5-O-phospho-beta-D-ribosyl)acetamidine + ATP = 5-amino-1-(5-phospho-beta-D-ribosyl)imidazole + ADP + phosphate + H(+) [RHEA:23032]
  Location: Cytoplasm
  Evidence for the pathway: by sequence model

Sub-pathway: 5-formamido-1-(5-phospho-D-ribosyl)imidazole-4-carboxamide from 5-amino-1-(5-phospho-D-ribosyl)imidazole-4-carboxamide (formate route)
Step 1 of 1: 5-formaminoimidazole-4-carboxamide-1-(beta)-D-ribofuranosyl 5'-monophosphate synthetase, gene purP (MmarC6_1300), UniProt A9A9U0, EC 6.3.4.23
  5-amino-1-(5-phospho-beta-D-ribosyl)imidazole-4-carboxamide + formate + ATP = 5-formamido-1-(5-phospho-D-ribosyl)imidazole-4-carboxamide + ADP + phosphate [RHEA:24836]
  Cofactors: Mg(2+), Mn(2+)
  Evidence for the pathway: by sequence model

Sub-pathway: IMP from 5-formamido-1-(5-phospho-D-ribosyl)imidazole-4-carboxamide
Step 1 of 1: IMP cyclohydrolase, gene purO (MmarC6_1363), UniProt A9AA03, EC 3.5.4.10
  IMP + H2O = 5-formamido-1-(5-phospho-D-ribosyl)imidazole-4-carboxamide [RHEA:18445]
  Evidence for the pathway: by sequence model

Sub-pathway: N(1)-(5-phospho-D-ribosyl)glycinamide from 5-phospho-alpha-D-ribose 1-diphosphate
Step 2 of 2: Phosphoribosylamine--glycine ligase, gene purD (MmarC6_0518), UniProt A9A6Q7, EC 6.3.4.13
  5-phospho-beta-D-ribosylamine + glycine + ATP = N(1)-(5-phospho-beta-D-ribosyl)glycinamide + ADP + phosphate + H(+) [RHEA:17453]
  Cofactors: Mg(2+), Mn(2+)
  Evidence for the pathway: by sequence model
